MetaCyc pathway: UDP-α-D-xylose biosynthesis

3 reactions in ModelSEED biochemistry, ordered through shared intermediates.

1. rxn00211 | UDP-glucose:NAD+ 6-oxidoreductase | H2O + 2 NAD + UDP-glucose <=> 2 NADH + 3 H+ + UDPglucuronate | EC 1.1.1.22; dG'0 -2.5 +/- 0.7 kcal/mol (eQuilibrator)
2. rxn01007 | UDP-D-glucuronate carboxy-lyase (UDP-D-xylose-forming) | H+ + UDPglucuronate => CO2 + UDP-xylose | EC 4.1.1.35
3. rxn27418 | UDPG dehydrogenase | H2O + 2 NAD + UDP-GLUCOSE <=> 2 NADH + 3 H+ + UDPglucuronate | EC 1.1.1.22; dG'0 -3.2 +/- 0.7 kcal/mol (eQuilibrator)

Classes: UDP-sugar Biosynthesis; Interconversions; Sugar Nucleotide Biosynthesis; Activation/Inactivation/Interconversion; Sugar Biosynthesis; Carbohydrate Biosynthesis

Contained in: UDP-sugars interconversion

Contains: UDP-α-D-glucuronate biosynthesis (from UDP-glucose)